Dysregulation of heart rate and vascular tone
Key event 1703, AOP-Wiki

Level of organisation: Organ
Upstream events: Acetylcholinesterase (AchE) Inhibition; Increased Cholinergic Signaling
Downstream events: Respiratory distress/arrest

Part of:
- Acetylcholinesterase inhibition leading to acute mortality (AOP 16, as key event)

How it works:
-
Heart rate and vascular function are sensitive to increases in cholinergic signalling. While specific cellular-molecular signalling pathways direct cardiovascular responses in a specific direction, acetylcholine acts at multiple cardiovascular regulatory input points such that the sum impact is best described as a dysregulation event.
-
In response to elevated levels of acetylcholine, muscarinic M2 receptors are hyperactivated to slow heart rate and induce hypotension. In contrast, nicotinic receptors respond to increased acetylcholine by increasing heart rate (tachycardia) and producing hypertension. The timing of how these contrasting inputs are integrated is complex (Campen, Lodish)

How it is measured or detected:
The methods used to detect and measure dysregulation of heart rate and vascular tone vary depending on the taxa and life stage. In some cases, special apparatuses are needed to stabilize an animal, in order to collect cardiovascular measurements.
Humans
In human patient cohort studies, cardiovascular status is determined from various measurements collected in medical settings: pulse rate, blood pressure and ECG recordings (Peter, Karki).
Rodents
In experimental settings, blood pressure and pulse rate measurements in rats have been collected using a pressure transducer (Utah Medical, Midvale UT) connected to polyethylene tubing. Pulse rate was calculated using peak systolic blood pressure of the arterial pressure tracing as the marker for a single heartbeat. The mean arterial pressure was calculated from the analogue signal (Gaspari, 2007).
Fish
Heart rate and vascular measurements can be collected from fish using various laboratory systems suited for the species size and life stage (for example, embryonic or adult).
Fish - heart rate in embryos
One study measured heart beats in embryos by direct observation of heartbeats observed under a dissecting microscope over 30 second time intervals (Steele, 2009)
Fish - cardiovascular dynamics in adults
Collection of heart rate and vascular measurements in fish can require that the fish is hooked up to special respirometer-metabolism chambers (McKim, 1982). Individuals were anesthetized with 100 mg/L MS-222 (tricaine methanesulfonate) and immobilized by spinal transection. Coated 30 gauge copper wire electrodes were implanted to collect electrocardiography (ECG) and heart rate (HR) measurements. ECG and HR measurements were collected every 2 hours during a 24-48 hour time period. Blood pressure was monitored with an indwelling dorsal aortic cannula that was filled with heparinized saline and attached to a pressure transducer (Statham Model No. P23Db; Could Inc., Medical Products Division, Oxnard, CA). The pressure transducer was manometrically calibrated with a water column to read in millimeters of mercury. The pressure transducer and electrodes were connected to a Beckman dynograph recorder (Beckman Instrument Co., Skokie, IL) (McKim, 1987).

Taxonomic applicability:
Cardiovascular dysregulation has been observed in many taxa.

References:
-
Steele SL, Lo KH, Li VW, Cheng SH, Ekker M, Perry SF. 10.1152/ajpregu.00036.2009. Epub 2009 Jun 10. Loss of M2 muscarinic receptor function inhibits development of hypoxic bradycardia and alters cardiac beta-adrenergic sensitivity in larval zebrafish (Danio rerio). Am J Physiol Regul Integr Comp Physiol. 2009 Aug;297(2)
-
Gaspari RJ, Paydarfar D. Pathophysiology of respiratory failure following acute dichlorvos poisoning in a rodent model. Neurotoxicology. 2007 May;28(3):664-71.
-
Campen. Toxic Responses of the Heart and Vascular System. In Casarett and Doull's Toxicology: The Basic Science of Poisons. 9th ed. 999-952.
-
Karki P, Ansari JA, Bhandary S, Koirala S. Cardiac and electrocardiographical manifestations of acute organophosphate poisoning. Singapore Med J. 2004;45:385–9.
-
Lodish, Harvey, Arnold Berk, S. Lawrence Zipursky, Paul Matsudaira, David Baltimore, and James Darnell. 2000. “Neurotransmitters, Synapses, and Impulse Transmission.” Molecular Cell Biology. 4th Edition. https://www.ncbi.nlm.nih.gov/books/NBK21521/.
-
McKim, JM, Goeden, HM. A direct measure of the uptake efficiency of a xenobiotic chemical across the gills of brook trout (Salvelinus fontinalis) under normoxic and hypoxic conditions, Comparative Biochemistry and Physiology Part C: Comparative Pharmacology, Volume 72, Issue 1, 1982, pgs 65-74
-
McKim, James M., Patricia K. Schmieder, Richard W. Carlson, Evelyn P. Hunt, and Gerald J. Niemi. 1987. “Use of Respiratory-Cardiovascular Responses of Rainbow Trout (Salmo Gairdneri) in Identifying Acute Toxicity Syndromes in Fish: Part 1. Pentachlorophenol, 2,4-Dinitrophenol, Tricaine Methanesulfonate and 1-Octanol.” Environmental Toxicology and Chemistry 6 (4): 295–312. https://doi.org/10.1002/etc.5620060407.
-
Peter, J.V., Sudarsan, T.I. and Moran, J.L. 2014. vas. Indian J Crit Care Med. 18(11): 735–745.